Flucrylate (USAN/INN)
KEGG drug D04202
Also called: Flucrilate (INN)

Properties
  Formula: C7H6F3NO2
  Exact mass: 193.0351
  Mol weight: 193.12

Efficacy
  Surgical aid (tissue adhesive)

Cross-references
  CAS: 23023-91-8
  PubChem: 47206148
  LigandBox: D04202
  NIKKAJI: J11.467G
